Regulon: RhaR regulon
Organism: Erwinia carotovora subsp. atroseptica SCRI1043
Source: RegPrecise 3
Regulator type: Transcription factor
Regulation mode: activator
Size: 2 genes in 1 operons
Method: comparative genomics reconstruction; positions are relative to the first gene's start codon
Biological process: Rhamnose utilization
Effector: Rhamnose
Regulator family: AraC
Regulator locus tag: ECA0442
Regulog: RhaR - Enterobacteriales

Regulated operons:
Operon rhaS-rhaR
  Site: ATCTTAAAAAAAGAGCA-(17)-TGACGGTATTTTAAGGT at -103 (score 9.6)
  rhaS (ECA0441): L-rhamnose operon transcriptional activator RhaS, AraC family
  rhaR (ECA0442): L-rhamnose operon transcriptional activator RhaR, AraC family
